MNXR138708: Phospholipase A2

Reaction: Phosphatidylcholine (MNXM726694) + H2O (WATER) = R total 2 position (MNXM739609) + Lysophosphatidylcholine (MNXM96656)
Not balanced or not checked.

The same reaction in each source database:
- BiGG PLA2_2_cho (Phospholipase A2): H+ + R total 2 position + Lysophosphatidylcholine = H2O H2O + Phosphatidylcholine
- BiGG PLA2_2e_cho (Phospholipase A2): H+ + R total 2 position + Lysophosphatidylcholine = H2O H2O + Phosphatidylcholine
